Organism: Mus musculus

Ligands in cell-cell communication lists:
- Lamc3 (Laminin subunit gamma-3): listed by CellChatDB v2, NicheNet v1, OmniPath ligrecextra; LAMININ signalling; ecm-receptor; KEGG: mmu04512; stimulation
- Lama1 (Laminin subunit alpha-1): listed by CellChatDB v2, OmniPath ligrecextra; LAMININ signalling; ecm-receptor; KEGG: mmu04512; stimulation
- Lama2 (Laminin subunit alpha-2): listed by CellChatDB v2, OmniPath ligrecextra; LAMININ signalling; ecm-receptor; KEGG: mmu04512; stimulation
- Lama4 (Laminin subunit alpha-4): listed by CellChatDB v2, OmniPath ligrecextra; LAMININ signalling; ecm-receptor; KEGG: mmu04512; stimulation
- Lama5 (Laminin subunit alpha-5): listed by CellChatDB v2, OmniPath ligrecextra; LAMININ signalling; ecm-receptor; KEGG: mmu04512; stimulation
- Lamb1 (Laminin subunit beta-1): listed by CellChatDB v2, OmniPath ligrecextra; LAMININ signalling; ecm-receptor; KEGG: mmu04512; stimulation
- Lamb2 (Laminin subunit beta-2): listed by CellChatDB v2, OmniPath ligrecextra; LAMININ signalling; ecm-receptor; KEGG: mmu04512; stimulation
- Lamb3 (Laminin subunit beta-3): listed by CellChatDB v2, OmniPath ligrecextra; LAMININ signalling; ecm-receptor; KEGG: mmu04512; stimulation
- F8VQJ3: listed by OmniPath ligrecextra; stimulation
- G5E874: listed by OmniPath ligrecextra; stimulation
- Lama3 (Laminin subunit alpha-3): listed by CellChatDB v2; LAMININ signalling; ecm-receptor; KEGG: mmu04512
- Lamc1 (Laminin subunit gamma-1): listed by CellChatDB v2; LAMININ signalling; ecm-receptor; KEGG: mmu04512
- Lamc2 (Laminin subunit gamma-2): listed by CellChatDB v2; LAMININ signalling; ecm-receptor; KEGG: mmu04512

Receptor: Sv2c
Protein name: Synaptic vesicle glycoprotein 2C